Organism: Arabidopsis thaliana
Source: ATRM (Arabidopsis Transcriptional Regulatory Map)

Activated targets (2):
- COR15A (AT2G42540), cold-regulated 15a: PMID 15173567
- LTI78 (AT5G52310), low-temperature-responsive protein 78 (LTI78) / desiccation-responsive protein 29A (RD29A): PMID 15173567

Regulon: CBF4 regulon
Regulator gene: AT5G51990, C-repeat-binding factor 4
